Fractionated Proton Irradiation Does Not Impair Hippocampal-Dependent Short-Term or Spatial Memory in Female Mice
Fractionated Proton Irradiation Does Not Impair Hippocampal-Dependent Short-Term or Spatial Memory in Female Mice. Pilar Simmons, et al. Toxics. 2022 Sep;10(9):507. PMC9503909, F9

Visual diagram of the mitochondrial dysfunction canonical pathway identified by Ingenuity Pathway Analysis (IPA) as being associated with both the sham-irradiated group and the 1H-irradiated group. The diagram provides an image of how the pathway is structured, where the molecules from the dataset are located, and a prediction of molecule activity. The nodes outlined in magenta are the molecules found in the dataset. The node color indicates expression value, and color intensity indicates degree of upregulation (red) or downregulation (green). Gray nodes are dataset molecules that were not significantly expressed and therefore did not pass the IPA analysis cutoff. Uncolored nodes were not part of our dataset but were incorporated into the pathway based on evidence stored in the Ingenuity Knowledge Base. Blue indicates a prediction of inhibited activity. Solid lines indicate a direct interaction between molecules and the predicted relationship between the molecules. Grey arrows indicate the effect is not predicted. The direction of the interaction is represented by arrows. For signaling pathways, an arrow pointing from one molecule to another indicates the cause of activation.
